# mmu-miR-471-3p

Organism: Mus musculus
Source: miRTarBase
Content: experimentally tested microRNA to target interactions; genes are those of the organism named

Weak evidence from HITS-CLIP, PMID 21258322 (2):
- Wdr89 (WD repeat domain 89)
- Zfp488 (zinc finger protein 488)

Weak evidence from HITS-CLIP, PMID 23142080 (1):
- Slc6a2 (solute carrier family 6 (neurotransmitter transporter, noradrenalin), member 2)

Weak evidence from HITS-CLIP, PMID 23597149 (3):
- L1cam (L1 cell adhesion molecule)
- Slc1a2 (solute carrier family 1 (glial high affinity glutamate transporter), member 2)
- Pigr (polymeric immunoglobulin receptor)

Weak evidence from HITS-CLIP, PMID 25083871 (6):
- Lmx1a (LIM homeobox transcription factor 1 alpha)
- Msi2 (musashi RNA-binding protein 2)
- Pcdh15 (protocadherin 15)
- Rc3h1 (RING CCCH (C3H) domains 1)
- Txnrd1 (thioredoxin reductase 1)
- Zfp319 (zinc finger protein 319)
